her3 (ZFIN:ZDB-GENE-980526-204)
GO-CAM causal activity model. Organism: Danio rerio.

Annotated activities:
- hes3 has DNA binding [direct assay: PMID 15169758]
- hes3 acts causally upstream of or within negative regulation of neurogenesis [mutant phenotype: PMID 15716337]
- hes3 acts causally upstream of or within negative regulation of DNA-templated transcription [direct assay: PMID 15169758]